Caption: (A) All hydroxamate-type siderophores share common building blocks, N5-hydroxyornithine (in blue) and acyl/acetyl groups (in green), which together constitute the hydroxamate-groups (boxed in gray; middle panel). Hydroxamate groups are shaded in gray. In FsC, TAFC, and coprogen, the acyl group is anhydromevalonyl; in rhodotorulic acid and FC, it is acetyl. The acetyl groups lacking in FsC compared with TAFC are shown in black. (B) The siderophore biosynthetic pathway is described in detail in the text. Enzymes exclusively dedicated to siderophore biosynthesis are shaded in gray; siderophore pathway intermediates are in black; red arrows mark steps that are transcriptionally up-regulated by iron limitation. This figure was reproduced in part from Figure 2 of [5].
Paper: Fungal siderophore metabolism with a focus on Aspergillus fumigatus: impact on biotic interactions and potential translational applications. Gary Jones, et al. Essays Biochem. 2023 Sep;67(5):NA. PMC10500206, F2
Pathway figure: Structures of fungal hydroxamate-type siderophore representatives and the siderophore biosynthetic pathway of A. fumigatus
